BioModels BIOMD0000000763: Dritschel2018 - A mathematical model of cytotoxic and helper T cell interactions in a tumour microenvironment

Publication: doi:10.1080/23737867.2018.1465863
Annotated as: GO:0002424

This model examines the role of helper and cytotoxic T cells in an anti-tumour response, with implicit inclusions of immunosuppressive effects. The model demonstrates the dependence of immunoediting on infilftration by helper and cytotoxic T cells, as well as the importance of these cells in mediating tumour elimination.

Compartments: compartment (size 1) NCIT:C94498

Species
- N_Tumour: initial 0.01; NCIT:C12922
- T_H: initial 0.6; CL:0000912
- T_C: initial 4.5; CL:0000910

Reactions
1. Tumor_Growth: (nothing) => N_Tumour
   modifier: N_Tumour
   rate = compartment * Function_for_Tumor_Growth(gamma, N_Tumour)
   NCIT:C18081
2. Tumor_Elimination: N_Tumour => (nothing)
   modifier: T_C (raises the rate)
   rate = compartment * Function_for_Tumor_Elimination(p, k, T_C, N_Tumour)
   NCIT:C18246
3. T_Helper_Infiltration_Passive: (nothing) => T_H
   rate = compartment * Constant_flux__irreversible(sigma_H)
   GO:0035684
4. T_Cytotoxic_Infiltration_Passive: (nothing) => T_C
   rate = compartment * Constant_flux__irreversible(sigma_C)
   GO:0072683
5. T_Cytotoxic_Infiltration_Active: (nothing) => T_C
   modifiers: T_C, T_H (raises the rate)
   rate = compartment * Function_for_T_Cytotoxic_Infiltration_Active(T_C, T_H)
   GO:0072683
6. T_Helper_Infiltration_Active: (nothing) => T_H
   modifiers: T_H, N_Tumour (raises the rate)
   rate = compartment * Function_for_T_Helper_Infiltration_Active(alpha, Ntilde, T_H, N_Tumour)
   GO:0035684
7. T_Cytotoxic_Death: T_C => (nothing)
   rate = compartment * Function_for_T_Cytotoxic_Death(T_C)
   GO:0008219
8. T_Cytotoxic_Tumor_Infiltrate_Elimination: T_C => (nothing)
   modifier: N_Tumour (raises the rate)
   rate = compartment * Function_for_T_Cytotoxic_Tumor_Infiltrate_Elimination(p, k, T_C, N_Tumour)
   GO:0008219
9. T_Helper_Death: T_H => (nothing)
   rate = compartment * delta_H * T_H
   GO:0008219

Functions
- Constant_flux__irreversible(v) = v
- Function_for_Tumor_Elimination(p, k, T_C, N) = p * k * T_C * N
- Function_for_T_Cytotoxic_Infiltration_Active(T_C, T_H) = T_C * T_H
- Function_for_T_Cytotoxic_Death(T_C) = T_C
- Function_for_T_Cytotoxic_Tumor_Infiltrate_Elimination(p, k, T_C, N) = (1 - p) * k * T_C * N
- Function_for_Tumor_Growth(gamma, N) = gamma * (1 - N) * N
- Function_for_T_Helper_Infiltration_Active(alpha, Ntilde, T_H, N) = alpha * N * T_H / (Ntilde^2 + N^2)

Parameters
gamma = 10; p = 0.5; k = 4.15; sigma_H = 0.5; alpha = 0.19; Ntilde = 0.04; delta_H = 1; sigma_C = 2